Pathway figure: Schematic for DSB repair by HR and NHEJ pathways
Paper: Expanded roles of the Fanconi anemia pathway in preserving genomic stability. Younghoon Kee, et al. Genes Dev. 2010 Aug 15;24(16):1680-1694. PMC2922498, F2
Text mining of the figure suggests these Homo sapiens genes: RAD51C, PALB2, BRCA1, POLN, RAD51, XRCC4, LIG4

Caption: A schematic for DSB repair by HR and NHEJ pathways. DSBs can be repaired by either HR or NHEJ. New players (RAD51C and POLN/HEL308) in the HR pathway are displayed in the left side of the figure, and are described in detail below. For initiation of HR, DSB ends must be resected to expose 3′ overhangs of ssDNA by the exonuclease activity of CtIP. The exposed ssDNA is rapidly coated with RPA. RPA is then replaced by RAD51, the step facilitated by BRCA1, PALB2, and BRCA1. A mediator protein, RAD52, also helps RAD51 loading (not shown). The resulting ssDNA–RAD51 presynaptic filaments are capable of invading the homologous region in the nearby duplex DNA, forming a triplex DNA called a D-loop. DNA polymerases further extend DNA synthesis (possibly by combined or redundant activities of POLη, POLδ, and POLN), and the recombination intermediates are finally resolved to complete the repair (not shown). RAD51C, one of the five RAD51 paralogs found in human cells, appears to promote loading of RAD51 (required for RAD51 foci formation) at an early step of HR. RAD51C—by forming a complex with another paralog, XRCC3—may also act to resolve Holliday junctions at the later step of HR (). NHEJ directly seals two DSB ends and does not generally require DSB end resection. Binding of Ku70–80 heterodimer (the regulatory subunits of DNA-PK) at DSB ends recruits DNA-PKcs. The activated DNA-PKcs recruits DNA ligase IV (LIG4), which subsequently joins two broken DNA ends. NHEJ can occur without homology, such as ligation between two blunt ends or ends with overhangs that can be processed by resection or fill-in. Recent studies suggested that the MRE11 nuclease may function in end processing () A minor form of NHEJ, microhomology-directed NHEJ, is not described here to keep simplicity. In addition to these “core” NHEJ proteins, other factors, such as MRE11 of the MRN complex, regulate certain types of NHEJ (; ).
